Caption: Synthetic pathway for chlorambucil derivatives. Reagents and conditions: (a) K2CO3, (CH3O)2SO2, acetone, overnight, and (b) 10% Pd-C, H2, MeOH, overnight; (c) EDC, DMAP, CH2Cl2, overnight; (d) TFA, CH2Cl2, 6 h; (For 2) (e) LiOH, THF, 1.5 h, and (f) TFA, CH2Cl2, 2 h; all conditions were conducted at room temperature.
Paper: Tyrosine–Chlorambucil Conjugates Facilitate Cellular Uptake through L-Type Amino Acid Transporter 1 (LAT1) in Human Breast Cancer Cell Line MCF-7. Piman Pocasap, et al. Int J Mol Sci. 2020 Mar;21(6):2132. PMC7139360, S1
Pathway figure: Synthetic pathway for chlorambucil derivatives
